MNXR167713: reaction in the MetaNetX namespace

Reaction: 2 Fe(II)-[cytochrome b5] (MNXM1090125) + eicosanoate (MNXM2976) + O2 (MNXM735438) = 2 Fe(III)-[cytochrome b5] (MNXM1090126) + 2-hydroxyeicosanoate (MNXM29254) + H2O (WATER)
Not balanced or not checked.
Compounds:
- Fe(II)-[cytochrome b5] (MNXM1090125; rheaG:10438)
- eicosanoate (MNXM2976; chebi:32360), C20H39O2, charge -1, SMILES CCCCCCCCCCCCCCCCCCCC(=O)[O-]
- O2 (MNXM735438; chebi:15379), O2, charge 0, SMILES O=O
- Fe(III)-[cytochrome b5] (MNXM1090126; rheaG:10439)
- 2-hydroxyeicosanoate (MNXM29254; chebi:76732), C20H39O3, charge -1, SMILES CCCCCCCCCCCCCCCCCCC(O)C(=O)[O-]
- H2O (WATER; mnx:WATER), H2O, charge 0, SMILES [H]O[H]

The same reaction in each source database:
- Rhea 39823: eicosanoate + 2 Fe(II)-[cytochrome b5] + O2 + 2 H(+) = 2-hydroxyeicosanoate + 2 Fe(III)-[cytochrome b5] + H2O
